A KEGG ortholog group

[Pathways]
* Neuroactive ligand signaling (map04082)
* Synaptic vesicle cycle (map04721)
* Serotonergic synapse (map04726)

[Diseases]
* Obsessive-compulsive disorder (H01450)

[Functional classification]
* KEGG Orthology (KO) > Brite Hierarchies > Protein families: signaling and cellular processes > Transporters
* Transporters > Solute carrier family (SLC) > SLC6: Sodium- and chloride-dependent neurotransmitter transporter

The ortholog described above: solute carrier family 6 (neurotransmitter transporter, serotonin) member 4
KEGG ortholog K05037
Symbol: SLC6A4, SERT

[Genes in model organisms]
* Homo sapiens (human): SLC6A4
* Mus musculus (house mouse): Slc6a4
* Drosophila melanogaster (fruit fly): SerT
* Caenorhabditis elegans (nematode): mod-5
* Rattus norvegicus (rat): Slc6a4
* Danio rerio (zebrafish): slc6a4a, slc6a4b

[Cross-references]
* GO: 0015222
* TC: 2.A.22.1.1

[References]
* Chang AS et al. Cloning and expression of the mouse serotonin transporter. Brain Res Mol Brain Res 43:185-92 (1996) PMID:9037532
* Daws LC and Gould GG. Ontogeny and regulation of the serotonin transporter: providing insights into human disorders. Pharmacol Ther 131:61-79 (2011) doi:10.1016/j.pharmthera.2011.03.013
* Murphy DL et al. Serotonin transporter: gene, genetic disorders, and pharmacogenetics. Mol Interv 4:109-23 (2004) doi:10.1124/mi.4.2.8
